Ribosomal RNA small subunit methyltransferase NEP1 (gene EMG1, UniProt Q92979, HMDBP11857, locus 12p13.3); also called 18S rRNA (pseudouridine-N1-)-methyltransferase NEP1, 18S rRNA Psi1248 methyltransferase, Nucleolar protein EMG1 homolog, Protein C2f, Ribosome biogenesis protein NEP1

Organism: Homo sapiens
EC: 2.1.1.-
Specific function: Involved in 40S ribosomal subunit biogenesis and 18S rRNA processing. Specifically catalyzes the N1-methylation of pseudouridine at position 1248 (Psi1248) in 18S rRNA. Thus, appears to be the methyltransferase involved in the biosynthesis of the hypermodified N1-methyl-N3-(3-amino-3-carboxypropyl) pseudouridine (m1acp3-Psi) in position 1248 in 18S rRNA. Is not able to methylate uridine at this position.
Domains: EMG1 (PF03587)

Reactions
S-Adenosylmethionine + pseudouridine(1248) in 18S rRNA = S-Adenosylhomocysteine + N(1)-methylpseudouridine(1248) in 18S rRNA (experimental data)

Pathways
Ribosome biogenesis in eukaryotes (map03008)

Associated metabolites
S-Adenosylmethionine; S-Adenosylhomocysteine

Gene Ontology
Biological process: ribosomal small subunit biogenesis
Cellular component: cytoplasm; nucleolus
Molecular function: RNA binding; rRNA binding; rRNA (pseudouridine) methyltransferase activity